Candidate Homo sapiens genes, from OCR of the figure and alias matching: TLR2, TLR4, TRAF2, JAK2, STAT3, KEAP1, SIRT3, CAT, MPO, SIRT1, NLRP3

Caption: Schematic view showing melatonin-mediated actions in stroke. In neuronal cells, glutamate (GLU) interacts with the NMDA receptor (NMDAR), boosting a high intracellular Ca2+ and NO• levels by activating nitric oxide synthase (NOS), which causes a reactive oxygen and nitrogen species (RONS) flux overflow within the cell. Subsequently, melatonin’s ability to easily diffuse allows it to enter neuronal cells, where it binds to calmodulin with high affinity inhibiting CaMKII (Ca2+/calmodulin dependent protein kinase-II), a major mediator of neuronal cell death involved in pathological glutamate signaling, thereby mitigating excitotoxicity damage. Furthermore, radicals are generated as a result of electron leakage from the inner mitochondrial membrane’s electron transport chain; the rogue electrons chemically convert adjacent oxygen molecules to produce the superoxide anion radical (O2•). This reactant either combines with nitric oxide to form the highly oxidizing peroxynitrite anion (ONOO−) or is immediately dismutated by superoxide dismutase 2 (SOD2) to hydrogen peroxide (H2O2). Both the Fenton reaction and the kinetically sluggish Haber–Weiss reaction require a transition metal, such as ferrous iron (Fe2+), to convert H2O2 to the hydroxyl radical (•OH). The •OH damages molecules along with other oxidants, which promotes neuronal cell death. In this regard, melatonin acts as a direct radical scavenger (directly neutralizes •OH and the ONOO−), regulating RONS overload, as well as an indirect agent, boosting antioxidant enzymes such as glutathione peroxidase (GPx) and SOD2, preserving mitochondrial homeostasis and, as a result, enhancing cellular energy efficiency. In addition, melatonin attenuates oxidative stress by stimulating Nuclear erythroid-related factor 2 (Nrf2), the principal transcription factor that regulates antioxidant response element (ARE)-mediated expression of phase II detoxifying antioxidant enzymes. Under normal conditions, Nrf2 is sequestered in the cytoplasm by an actin-binding (Kelch-like) protein (Keap1); on exposure of cells to oxidative stress, Nrf2 dissociates from Keap1, translocates into the nucleus, binds to ARE, and transactivates phase II detoxifying and antioxidant genes. Among the spectrum of antioxidant genes controlled by Nrf2 are catalase, SOD, hemoxigenase-1 (HO-1), and GPx. Melatonin increases Nrf2 gene expression. Melatonin also functions as an anti-inflammatory. Thus, DAMPs, released from damaged or dying cells, promote pathological inflammatory response through toll-like receptors (TLR2/4). In this context, TNF-α acts by binding to its receptor TNFR (TNF receptor), which recruits TRADD (TNF Receptor-Associated Death Domain). This protein binds to TRAF2 (TNF Receptor-Associated Factor-2) to phosphorylate and activate the IKK (I-KappaB-Alpha kinase complex). Then, the IKK complex phosphorylates IKBα, resulting in the translocation of NF-κβ (Nuclear Factor-κβ) to the nucleus where it targets many coding genes for mediators of inflammatory responses. Subsequently, in response to cytokine receptor stimulation STAT3 (Signal Transducers and Activators of Transcription) following tyrosine and JAK2 (Janus-family tyrosine kinases) phosphorylation, dimerize and translocate to the nucleus. In addition, melatonin reverts these pro-inflammatory effects by inhibiting the JAK2/STAT3 signaling pathway and NF-κβ translocation. Additionally, melatonin-mediated signaling through MT1 receptors promotes PI3K/Akt phosphorylation. Akt coactivator-1-α (PGC-1α) complex dimerize and translocate to the nucleus where estrogen-related receptor-α (ERRα) codes to sirtuin 3 (SIRT3) gene, upregulating the expression and activity of SOD2. In this regard, melatonin is able to activate the multifaceted regulator SIRT1, which enhances the stress response by repressing p53 and promoting DNA repair. Stimulation (blue colored) or inhibition (red colored) by melatonin are also shown.
Paper: Non-Excitatory Amino Acids, Melatonin, and Free Radicals: Examining the Role in Stroke and Aging. Victoria Jiménez Carretero, et al. Antioxidants (Basel). 2023 Oct;12(10). PMC10603966, F5
Pathway figure: Schematic view showing melatonin-mediated actions in stroke
